Bbox1: innate immunity interactions
Curated in InnateDB. Organism: Mus musculus.

Zfp322a interacts with Bbox1 (physical association; Bbox1 dna). chromatin immunoprecipitation array, embryonic stem cell line, PMID 24550733